Central nervous system development enabled by ints11 Drer
Organism: Danio rerio
Type: Gene Ontology causal activity model
Gene products: ints11

Activities:
1. activity of ints11 [mutant phenotype: PMID 41837557]
   is causally upstream of or within central nervous system development [mutant phenotype: PMID 41837557]
2. activity of ints11 [mutant phenotype: PMID 41837557]
   is causally upstream of or within thigmotaxis [mutant phenotype: PMID 41837557]
3. activity of ints11 [mutant phenotype: PMID 41837557]
   is causally upstream of or within swimming behavior [mutant phenotype: PMID 41837557]